Reaction: a 5-hydroxymethyl-2'-deoxycytidine in DNA + 2-oxoglutarate + O2 = a 5-formyl-2'-deoxycytidine in DNA + CO2 + succinate + H2O
Not balanced or not checked.
Compounds:
- a 5-hydroxymethyl-2'-deoxycytidine in DNA (MNXM1090627; rheaG:13315)
- 2-oxoglutarate (MNXM1368744; chebi:16810), C5H4O5, charge -2, SMILES O=C([O-])CCC(=O)C(=O)[O-]
- O2 (MNXM735438; chebi:15379), O2, charge 0, SMILES O=O
- a 5-formyl-2'-deoxycytidine in DNA (MNXM1090683; rheaG:13656)
- CO2 (MNXM13; chebi:16526), CO2, charge 0, SMILES O=C=O
- succinate (MNXM25; chebi:30031), C4H4O4, charge -2, SMILES O=C([O-])CCC(=O)[O-]
- H2O (WATER; mnx:WATER), H2O, charge 0, SMILES [H]O[H]

The same reaction in each source database:
- Rhea: a 5-hydroxymethyl-2'-deoxycytidine in DNA + 2-oxoglutarate + O2 = a 5-formyl-2'-deoxycytidine in DNA + succinate + CO2 + H2O

Names: methylcytosine dioxygenase
EC numbers: 1.14.11.80 (methylcytosine dioxygenase)
Source identifiers: Rhea 53828
MetaNetX MNXR170148
